Pathway: heme O biosynthesis
Organism: Thermoplasma volcanium (strain ATCC 51530 / DSM 4299 / JCM 9571 / NBRC 15438 / GSS1)

Class: Porphyrin-containing compound metabolism

Sub-pathway: heme O from protoheme
Step 1 of 1: Protoheme IX farnesyltransferase, gene ctaB (TV1156), UniProt Q979K5, EC 2.5.1.141
  heme b + (2E,6E)-farnesyl diphosphate + H2O = Fe(II)-heme o + diphosphate [RHEA:28070]
  Location: Cell membrane; Multi-pass membrane protein
  Function: Converts heme B (protoheme IX) to heme O by substitution of the vinyl group on carbon 2 of heme B porphyrin ring with a hydroxyethyl farnesyl side group.
  Evidence for the pathway: by sequence model
